benzoperylene
Rattus norvegicus, Comparative Toxicogenomics Database, MeSH C006706

Interactions in context:
- benzoperylene binds to and results in increased activity of AHR protein (PMID 11525907)
